Reaction: 1-hydroxy-2-naphthoate (MNXM1091677) + NADH (MNXM10) + 2 H(+) (MNXM1) = 1-hydroxy-2-naphthaldehyde (MNXM6614) + NAD(+) (MNXM8) + H2O (WATER)
Mass and charge balanced.
Compounds:
- 1-hydroxy-2-naphthoate (MNXM1091677; chebi:15992), C11H7O3, charge -1, SMILES O=C([O-])C1=CC=C2C=CC=CC2=C1O
- NADH (MNXM10; chebi:57945), C21H27N7O14P2, charge -2, SMILES NC(=O)C1=CN([C@@H]2O[C@H](COP(=O)([O-])OP(=O)([O-])OC[C@H]3O[C@@H](N4C=NC5=C4N=CN=C5N)[C@H](O)[C@@H]3O)[C@@H](O)[C@H]2O)C=CC1
- H(+) (MNXM1; mnx:PROTON), H, charge 1, SMILES [H+]
- 1-hydroxy-2-naphthaldehyde (MNXM6614; chebi:28091), C11H8O2, charge 0, SMILES O=CC1=CC=C2C=CC=CC2=C1O
- NAD(+) (MNXM8; chebi:57540), C21H26N7O14P2, charge -1, SMILES NC(=O)C1=CC=C[N+]([C@@H]2O[C@H](COP(=O)([O-])OP(=O)([O-])OC[C@H]3O[C@@H](N4C=NC5=C4N=CN=C5N)[C@H](O)[C@@H]3O)[C@@H](O)[C@H]2O)=C1
- H2O (WATER; mnx:WATER), H2O, charge 0, SMILES [H]O[H]

The same reaction in each source database:
- KEGG: 1-Hydroxy-2-naphthaldehyde + NAD+ + H2O <=> 1-Hydroxy-2-naphthoate + NADH + H+
- ModelSEED: H2O + NAD + 1-Hydroxy-2-naphthaldehyde = NADH + 2 H+ + 1-Hydroxy-2-naphthoate

Names: R05649
EC numbers: 1.2.1.-
Source identifiers: KEGG R05649, ModelSEED rxn03921
MetaNetX MNXR109735
